Pyridoxine 5'-phosphate biosynthesis in Acinetobacter baumannii (strain AYE)

Class: Cofactor biosynthesis

Sub-pathway: pyridoxine 5'-phosphate from D-erythrose 4-phosphate
Step 2 of 5: Erythronate-4-phosphate dehydrogenase, gene pdxB (ABAYE0853), UniProt B0VDM7, EC 1.1.1.290
  4-phospho-D-erythronate + NAD(+) = (R)-3-hydroxy-2-oxo-4-phosphooxybutanoate + NADH + H(+) [RHEA:18829]
  Location: Cytoplasm
  Function: Catalyzes the oxidation of erythronate-4-phosphate to 3-hydroxy-2-oxo-4-phosphonooxybutanoate.
  Evidence for the pathway: by sequence model
